# NmlR regulon

Organism: Streptococcus suis 05ZYH33
Source: RegPrecise 3
Regulator type: Transcription factor
Regulation mode: activator
Size: 1 genes in 1 operons
Method: comparative genomics reconstruction; positions are relative to the first gene's start codon

Regulated operons:
- adhC. Site: ACTTGACTTAGAGTGAACT at -12 (score 6.5). Genes: adhC (SSU05_1388): Alcohol dehydrogenase, zinc-containing (EC 1.1.1.1).

Biological process: Carbonyl stress response
Effector: Methylglyoxal; Formaldehyde; Nitric oxide
Regulator family: MerR
Regulator locus tag: SSU05_0503
Regulog: NmlR - Streptococcaceae
